Organism: Penicillium rubens Wisconsin 54-1255
Core enzymes: chimeric TS

Genes, in cluster order
- PchDS (PCH_Pc20g10860; CAP86415.1): terpene synthase PchDS
- PchP450 (PCH_Pc20g10870; CAP86416.1): cytochrome P450 monooxygenase PchP450

References: PMID 30343633, doi:10.1080/09168451.2018.1536518

The cluster makes conidiogenone (FunBGCs FBGC00419).